Curated chemical-gene interactions, Comparative Toxicogenomics Database
Organism: Homo sapiens

Effects on cell and tissue processes:
- the compound promotes the reaction [gamabufotalin results in decreased cellular metabolic process], in Brain, Astrocytes, Cell Line, Tumor (PMID 31610157)

Compound: SB202494 (MeSH C465539)
